Bacillus subtilis 168: enzymatic reactions outside pathways, EC 1.13

Source: BsubCyc

Reactions:
- catechol + oxygen => (2Z,4E)-2-hydroxy-6-oxohexa-2,4-dienoate + H+ (EC 1.13.11.2; CATECHOL-23-DIOXYGENASE-RXN)
   enzyme: catechol-2,3-dioxygenase subunit, encoded by catE (BSU08240)
   enzyme: catechol-2,3-dioxygenase membrane subunit, encoded by catD (BSU08230)
- quercetin + oxygen => 2-protocatechuoylphloroglucinolcarboxylate + carbon monoxide (EC 1.13.11.24; QUERCETIN-23-DIOXYGENASE-RXN)
   enzyme: quercetin dioxygenase, encoded by qdoI (BSU39980)
- 3-methylcatechol + oxygen => H+ + cis,cis-2-hydroxy-6-oxohepta-2,4-dienoate (EC 1.13.11.2; CATECHOL-2-3-DIOXYGENASE-RXN)
   enzyme: catechol-2,3-dioxygenase membrane subunit, encoded by catD (BSU08230)
   enzyme: catechol-2,3-dioxygenase subunit, encoded by catE (BSU08240)
